Organism: Saccharomyces cerevisiae (strain ATCC 204508 / S288c) (Baker's yeast)

Member: Ceramide very long chain fatty acid hydroxylase SCS7, gene SCS7 (YMR272C), UniProt Q03529, EC 1.14.18.6, 1.14.18.7
  an N-(1,2 saturated acyl)-(4R)-hydroxysphinganine + 2 Fe(II)-[cytochrome b5] + O2 + 2 H(+) = an N-(2R-hydroxyacyl)-4R-hydroxysphinganine + 2 Fe(III)-[cytochrome b5] + H2O [RHEA:46520] PMID:26977056, PMID:9368039
  an N-(1,2-saturated acyl)sphinganine + 2 Fe(II)-[cytochrome b5] + O2 + 2 H(+) = an N-[(2'R)-hydroxyacyl]sphinganine + 2 Fe(III)-[cytochrome b5] + H2O [RHEA:46512] PMID:9368039
  N-hexacosanoyl-(4R)-hydroxysphinganine + 2 Fe(II)-[cytochrome b5] + O2 + 2 H(+) => N-(2-hydroxyhexacosanyl)-(4R)-hydroxysphinganine + 2 Fe(III)-[cytochrome b5] + H2O [RHEA:33663] PMID:16652392, PMID:9353282, PMID:9368039
  Cofactors: Zn(2+)
  Location: Endoplasmic reticulum membrane; Multi-pass membrane protein
  Function: Ceramide hydroxylase involved in the hydroxylation of sphingolipid-associated very long chain fatty acids (PubMed:16652392, PubMed:19074599, PubMed:26977056, PubMed:9353282, PubMed:9368039, PubMed:9559540). Postulated to hydroxylate the very long chain fatty acid of dihydroceramides and phytoceramides at C-2 (PubMed:26977056, PubMed:9368039).
  Evidence for the pathway: experimental (PMID:12006573, PMID:16652392, PMID:19074599, PMID:26977056, PMID:9353282, PMID:9368039, PMID:9559540)

Pathway: Sphingolipid metabolism in Saccharomyces cerevisiae (strain ATCC 204508 / S288c) (Baker's yeast).
